Organism: Gloeothece citriformis (strain PCC 7424) (Cyanothece sp. (strain PCC 7424))

Sub-pathway: chorismate from D-erythrose 4-phosphate and phosphoenolpyruvate
Step 2 of 7: 3-dehydroquinate synthase, gene aroB (PCC7424_5301), UniProt B7KJH2, EC 4.2.3.4
  7-phospho-2-dehydro-3-deoxy-D-arabino-heptonate = 3-dehydroquinate + phosphate [RHEA:21968]
  Cofactors: Co(2+), Zn(2+), NAD(+)
  Location: Cytoplasm
  Evidence for the pathway: by sequence model
Step 3 of 7: 3-dehydroquinate dehydratase, gene aroQ (PCC7424_3469), UniProt B7KFE6, EC 4.2.1.10
  3-dehydroquinate = 3-dehydroshikimate + H2O [RHEA:21096]
  Function: Catalyzes a trans-dehydration via an enolate intermediate.
  Evidence for the pathway: by sequence model
Step 4 of 7: Shikimate dehydrogenase (NADP(+)), gene aroE (PCC7424_0690), UniProt B7KFV3, EC 1.1.1.25
  shikimate + NADP(+) = 3-dehydroshikimate + NADPH + H(+) [RHEA:17737]
  Evidence for the pathway: by sequence model
Step 6 of 7: 3-phosphoshikimate 1-carboxyvinyltransferase, gene aroA (PCC7424_4148), UniProt B7KLE7, EC 2.5.1.19
  3-phosphoshikimate + phosphoenolpyruvate => 5-O-(1-carboxyvinyl)-3-phosphoshikimate + phosphate [RHEA:21256]
  Location: Cytoplasm
  Function: Catalyzes the transfer of the enolpyruvyl moiety of phosphoenolpyruvate (PEP) to the 5-hydroxyl of shikimate-3-phosphate (S3P) to produce enolpyruvyl shikimate-3-phosphate and inorganic phosphate.
  Evidence for the pathway: by sequence model
Step 7 of 7: Chorismate synthase, gene aroC (PCC7424_2355), UniProt B7KIU0, EC 4.2.3.5
  5-O-(1-carboxyvinyl)-3-phosphoshikimate = chorismate + phosphate [RHEA:21020]
  Cofactors: FMNH2
  Function: Catalyzes the anti-1,4-elimination of the C-3 phosphate and the C-6 proR hydrogen from 5-enolpyruvylshikimate-3-phosphate (EPSP) to yield chorismate, which is the branch point compound that serves as the starting substrate for the three terminal pathways of aromatic amino acid biosynthesis. This reaction introduces a second double bond into the aromatic ring system.
  Evidence for the pathway: by sequence model

Pathway: chorismate biosynthesis (metabolic intermediate biosynthesis) in Gloeothece citriformis (strain PCC 7424) (Cyanothece sp. (strain PCC 7424)).
